MNXR193417: branched-chain-fatty-acid kinase

Reaction: 3-methylbutanoyl phosphate (MNXM1132478) + ADP (MNXM40333) = 3-methylbutanoate (MNXM1137662) + ATP (MNXM3)
Mass and charge balanced.
Compounds:
- 3-methylbutanoyl phosphate (MNXM1132478; metacycM:CPD-23647), C5H9O5P, charge -2, SMILES CC(C)CC(=O)OP(=O)([O-])[O-]
- ADP (MNXM40333; chebi:456216), C10H12N5O10P2, charge -3, SMILES NC1=NC=NC2=C1N=CN2[C@@H]1O[C@H](COP(=O)([O-])OP(=O)([O-])[O-])[C@@H](O)[C@H]1O
- 3-methylbutanoate (MNXM1137662; chebi:48942), C5H9O2, charge -1, SMILES CC(C)CC(=O)[O-]
- ATP (MNXM3; chebi:30616), C10H12N5O13P3, charge -4, SMILES NC1=NC=NC2=C1N=CN2[C@@H]1O[C@H](COP(=O)([O-])OP(=O)([O-])OP(=O)([O-])[O-])[C@@H](O)[C@H]1O
EC numbers: 2.7.2.14 (branched-chain-fatty-acid kinase)

The same reaction in each source database:
- MetaCyc RXN-21790: 3-methylbutanoate + ATP <=> 3-methylbutanoyl phosphate + ADP
